Glycerophospholipid metabolism in Methylococcus capsulatus (strain ATCC 33009 / NCIMB 11132 / Bath)

Class: Membrane lipid metabolism

Member: Glycerol-3-phosphate dehydrogenase [NAD(P)+], gene gpsA (MCA2538), UniProt Q604K1, EC 1.1.1.94
  dihydroxyacetone phosphate + NADH + H(+) => sn-glycerol 3-phosphate + NAD(+) [RHEA:11092]
  dihydroxyacetone phosphate + NADPH + H(+) => sn-glycerol 3-phosphate + NADP(+) [RHEA:11096]
  Location: Cytoplasm
  Function: Catalyzes the reduction of the glycolytic intermediate dihydroxyacetone phosphate (DHAP) to sn-glycerol 3-phosphate (G3P), the key precursor for phospholipid synthesis.
  Evidence for the pathway: by sequence model
